RHEA:70487: a 1,N(2)-etheno-2'-deoxyguanosine in double-stranded DNA + 2-oxoglutarate + O2 + H2O = a 2'-deoxyguanosine in double-stranded DNA + glyoxal + succinate + CO2

Left side:
- a 1,N(2)-etheno-2'-deoxyguanosine in double-stranded DNA: GENERIC:17910; reactive part 1,N(2)-etheno-dGMP residue (CHEBI:189586)
- 2-oxoglutarate [2-oxoglutarate(2−)]: CHEBI:16810; formula C5H4O5, charge -2; SMILES O=C([O-])CCC(=O)C(=O)[O-]
- O2 [dioxygen]: CHEBI:15379; formula O2, charge 0; SMILES O=O
- H2O [water]: CHEBI:15377; formula H2O, charge 0; SMILES O
Right side:
- a 2'-deoxyguanosine in double-stranded DNA: GENERIC:17912; reactive part dGMP residue (CHEBI:85445)
- glyoxal: CHEBI:34779; formula C2H2O2, charge 0; SMILES O=CC=O
- succinate [succinate(2−)]: CHEBI:30031; formula C4H4O4, charge -2; SMILES O=C([O-])CCC(=O)[O-]
- CO2 [carbon dioxide]: CHEBI:16526; formula CO2, charge 0; SMILES O=C=O
Reaction SMILES (left to right): *O[C@H]1C[C@H](N2C=NC3=C2N=C2NC=CN2C3=O)O[C@@H]1COP(*)(=O)[O-].O=C([O-])CCC(=O)C(=O)[O-].O=O.[H]O[H]>>*O[C@H]1C[C@H](N2C=NC3=C2N=C(N)NC3=O)O[C@@H]1COP(*)(=O)[O-].[H]C(=O)C([H])=O.O=C([O-])CCC(=O)[O-].O=C=O
Status: approved, chemically balanced.

Enzymes curated in Swiss-Prot (3 proteins, 3 organisms):
- Homo sapiens (Human): ALKBH2, DNA oxidative demethylase ALKBH2 (Q6NS38; physiological direction left-to-right; experimental; PMID:25797601)
- Bos taurus (Bovine): ALKBH2, DNA oxidative demethylase ALKBH2 (Q58DM4; physiological direction left-to-right; by similarity)
- Mus musculus (Mouse): Alkbh2, DNA oxidative demethylase ALKBH2 (Q6P6J4; physiological direction left-to-right; by similarity)

Literature: PMID:25797601
